# NLK
Type: protein
Organism: Homo sapiens
Identifier: Q9UBE8
Protein name: Serine/threonine-protein kinase NLK

Curated causal relations that act on it:
1. FZD3 (Frizzled-3) up-regulates NLK by binding.
  Evidence (PMID 20828404; Homo sapiens): Upon ligand binding, non-canonical wnt signaling controls tissue polarity and cell movement through the activation of rhoa, c-jun n-terminal kinase (jnk), and nemo-like kinase (nlk) signaling cascades.
2. MAP3K7 (Mitogen-activated protein kinase kinase kinase 7) up-regulates NLK by phosphorylation.
  Evidence (PMID 12482967; Homo sapiens, HEK-293 cell): The tak1-nlk-mapk-related pathway antagonizes signalling between beta-catenin and transcription factor tcf.